Reaction: 2 H(+) + (2R)-2,3-bisphosphoglycerate = cyclic 2,3-bisphosphoglycerate + H2O
Mass and charge balanced.
Compounds:
- H(+) (MNXM1; mnx:PROTON), H, charge 1, SMILES [H+]
- (2R)-2,3-bisphosphoglycerate (MNXM892; chebi:58248), C3H3O10P2, charge -5, SMILES O=C([O-])[C@@H](COP(=O)([O-])[O-])OP(=O)([O-])[O-]
- cyclic 2,3-bisphosphoglycerate (MNXM819588; metacycM:CPD-22623), C3H3O9P2, charge -3, SMILES O=C([O-])[C@@H]1COP(=O)([O-])OP(=O)([O-])O1
- H2O (WATER; mnx:WATER), H2O, charge 0, SMILES [H]O[H]

The same reaction in each source database:
- MetaCyc: cyclic 2,3-bisphosphoglycerate + H2O => 2,3-diphospho-D-glycerate + 2 H+

Names: cyclic 2,3-diphosphoglycerate hydrolase
EC numbers: 3.1.4.61 (cyclic 2,3-diphosphoglycerate hydrolase)
Source identifiers: MetaCyc RXN-20988
MetaNetX MNXR165195
